# PAK1IP1
Organism: Homo sapiens
Identifier: Q9NWT1
Protein name: p21-activated protein kinase-interacting protein 1

Regulation collected from pathway and interaction resources:
CDC42 (Cell division control protein 42 homolog) activates PAK1IP1 [SignaLink3; PMID 11371639, 23331499]
PAK1 (Serine/threonine-protein kinase PAK 1) acts on PAK1IP1 [HPRD, Lit-BM-17, PhosphoPoint; PMID 11371639]
Binding partners, no direction known: MEOX2 [HINT, HuRI; PMID 26871637]

Intercellular roles and location: intracellular
NetPath pathways: Thymic stromal lymphopoietin (TSLP)
SignaLink pathways: Receptor tyrosine kinase